ARPC5 (actin related protein 2/3 complex, subunit 5, 16kDa)
Signalling relations curated in SPIKE. Organism: Homo sapiens.

- Member of: ARP2/3 (complex)
- Interacts with: ACTR3B (Y2H) [PMID 17145710, 17353931]; GRB2 (Y2H) [PMID 17145710]; ANGPTL4 (IP) [PMID 17353931]